m-Cresol degradation pathway (EAWAG Biocatalysis/Biodegradation Database)

m-Cresol Pathway Map
This pathway was started by Keiko Sakai, Matt Rowley, and Priti Gairola and was completed by Stephen Stephens, University of Minnesota.
Cresol is a mixture of o-, p-, and m-cresol, and is obtained from coal tar or petroleum. These isomers are used as a disinfectants, textile scouring agents, surfactants and as intermediates in the manufacture of salicylaldehyde, coumarin, and herbicides. Creosote is a less refined petrochemical mixture containing cresol. It is used as a fungicide and a wood preservative for railroad ties, telephone poles, and marine pilings. Despite their chemical similarity, cresol isomers are degraded by bacteria through different pathways.
One intermediate in this pathway, 3-hydroxybenzyl alcohol, is also an intermediate in the biosynthetic pathway of patulin (Grootwassink & Gaucher, 1980), a toxin and antiviral agent produced by some molds such as Penicillium patulinum.
When grown on m-cresol as a sole carbon source, P. putida 9869 metabolizes the compound via the meta pathway with 3-methylcatechol as an intermediate (Hopper et al., 1975). It has been shown that Pseudomonas picketti also degrade m-cresol via 3-methylcatechol, as presented in the Toluene Pathway (Shields et al., 1991).
Hopper and Taylor (1974) have also reported that P. putida 9869, when grown on 3,5-xylenol as a sole carbon source, metabolizes m-cresol via the gentisate pathway, as depicted in this text map. The genes coding for these enzymes are believed to be contained on a plasmid larger than the TOL plasmid which codes enzymes capable of degrading a many aromatic compounds (Hopper et al., 1980).
Organisms known to start this pathway: Pseudomonas alcaligenes NCIB 9867; Pseudomonas putida NCIB 9869.

Reactions in order from the starting compound:
1. 3,5-xylenol methylhydroxylase (EC 1.14.13.-): 3-Hydroxytoluene + NADH + O2 => 3-Hydroxybenzyl alcohol + NAD+ + OH-; rule bt0036: aromatic Methyl to primary Alcohol; reference: Keat MJ, Hopper DJ. Biochem J (1978) 175(2): 649-58.
2. benzyl alcohol dehydrogenase (EC 1.1.1.90): 3-Hydroxybenzyl alcohol + NAD+ => 3-Hydroxybenzaldehyde + NADH + H+; rule bt0001: primary Alcohol to Aldehyde; reference: Keat MJ, Hopper DJ. Biochem J (1978) 175(2): 659-67.
3. benzaldehyde dehydrogenase (EC 1.2.1.7): 3-Hydroxybenzaldehyde + NADP+ + H2O => 3-Hydroxybenzoate + NADPH + 2H+; rule bt0003: Aldehyde to Carboxylate; reference: Keat MJ, Hooper DJ. Biochem Soc Trans (1975) 3(3): 385-6.
4. m-hydroxybenzoate 4-hydroxylase (EC 1.14.13.23): 3-Hydroxybenzoate + NADPH + H+ + O2 => 3,4-Dihydroxybenzoate + NADP+ + H2O; rule bt0014: 1-Hydroxy-2-unsubstituted aromatic to 1,2-Dihydroxyaromatic; reference: Nakazawa T, Hayashi E. Appl Environ Microbiol (1978) 36(2): 264-9.
5. 3-hydroxybenzoate 6-hydroxylase (EC 1.14.13.24): 3-Hydroxybenzoate + NADH + O2 => Gentisate + NAD+ + OH-; rule bt0064: 1-Hydroxy-4-unsubstituted benzenoid to 1,4-Dihydroxybenzenoid derivative; reference: Poh CL, Bayly RC. J Bacteriol (1980) 143(1): 59-69.
Shares reactions with the pathways: Phthalate Family.

Text map:
                    m-Cresol <---------> to and from the
               (3-Hydroxytoluene)        Toluene Pathway
              Pseudomonas alcaligenes
                     NCIB 9867
                Pseudomonas putida
                     NCIB 9869
                         |
                         | 3,5-xylenol
                         | methylhydroxylase
                         |
                         |
                         v
              3-Hydroxybenzyl alcohol
                         |
                         | benzyl
                         | alcohol
                         | dehydrogenase
                         |
                         v
               3-Hydroxybenzaldehyde
                         |
                         | benzaldehyde
                         | dehydrogenase
                         |
                         |
                         v
                 3-Hydroxybenzoate
                         |
                         |
                         |
              +---------------------+
   3-hydroxy- |                     | 3-hydroxy-
     benzoate |                     | benzoate
6-hydroxylase |                     | 4-hydroxylase
              |                     |
              v                     v
       2,5-Dihydroxy-         3,4-Dihydroxy-
          benzoate               benzoate
        (Gentisate)        (Protocatechuate)
              |                     |
              |                     |
              |                     |
              |                     |
              v                     v
         Intermediary             to the
          Metabolism        2,4-Dichlorobenzoate
            (KEGG)               Pathway